brexpiprazole
organism not stated, Comparative Toxicogenomics Database, MeSH C000591922

Interactions in context:
- CYP3A4 protein alternative form affects the metabolism of brexpiprazole (PMID 31560202)
